GHR-JAK1 complex
Homo sapiens, CORUM

The growth hormone receptor GHR is post-translationally cleaved to produce soluble growth hormone-binding protein GHBP. The protein in this complex is GHR.

Functions: cytokine receptor activity; cell surface receptor signaling pathway via JAK-STAT; positive regulation of gene expression; cytokine-mediated signaling pathway; growth hormone receptor signaling pathway
Cell line: liver
Purification: coimmunoprecipitation
Reference: PMID 10502458

Subunits (2):
- GHR (growth hormone receptor): Growth hormone receptor
- JAK1 (Janus kinase 1): Tyrosine-protein kinase JAK1
